Relations of Homo sapiens VPS37D in Comparative Toxicogenomics Database, through Pathway Commons
This database curates links between chemicals and genes. Its gene-to-gene pairs are inferred by rule, often only because both genes are linked to the same chemical, so the cited papers may not show a direct effect.

VPS37D has its expression controlled by NOG [PMID 27188386].
VPS37D is affected by 17beta-estradiol [PMID 31614463]; 2-methylcholine [PMID 21179406]; Arsenic [PMID 32525701]; Resveratrol [PMID 23557933]; Rosiglitazone [PMID 25572481]; S-(1,2-dichlorovinyl)-L-cysteine [PMID 35811015]; benzo[a]pyrene [PMID 27901495]; bisphenol A [PMID 25047013, 25181051, 32156529]; dorsomorphin [PMID 27188386]; lipopolysaccharide [PMID 35811015]; niclosamide [PMID 36318118]; phenylmercury acetate [PMID 26272509, 27188386]; temozolomide [PMID 31758290]; trichostatin A [PMID 26272509, 27188386]; valproic acid [PMID 25979313].